A biochemical reaction

Equation:
(R)-Lactate + 2 NAD+ + 2 Reduced ferredoxin <=> Pyruvate + 2 NADH + 2 Oxidized ferredoxin

Compounds:
  NAD+ (C00003, C21H28N7O14P2)
  NADH (C00004, C21H29N7O14P2)
  Pyruvate (C00022, C3H4O3)
  Reduced ferredoxin (C00138)
  Oxidized ferredoxin (C00139)
  (R)-Lactate (C00256, C3H6O3)

Substrate-product pairs:
  Pyruvate / (R)-Lactate (RC00044)

Pathways:
  Pyruvate metabolism (map00620)
  Metabolic pathways (map01100)

Name of this reaction: (R)-lactate:NAD+,ferredoxin oxidoreductase
KEGG reaction R13049

Enzymes:
  1.3.1.111 geranylgeranyl-bacteriochlorophyllide a reductase (EC 1.1.1.436)

Orthologs:
  lactate dehydrogenase (NAD+,ferredoxin) subunit LctD (lctD, K26113)
  lactate dehydrogenase (NAD+,ferredoxin) subunit LctC (lctC, K26114)
  lactate dehydrogenase (NAD+,ferredoxin) subunit LctB (lctB, K26115)

References:
  Weghoff MC et al. A novel mode of lactate metabolism in strictly anaerobic bacteria. Environ Microbiol 17:670-7 (2015) PMID:24762045
